ModelSEED biochemistry: reactions without an EC number (Primary Database) (part 76 of 108)

21104 reactions.

O2 + Cl- + FADH2 + (1H-pyrrole-2-carbonyl)-[peptidyl-carrier protein] <=> 2 H2O + FAD + (5-chloro-1H-pyrrole-2-carbonyl)-[peptidyl-carrier protein]
  56384, rxn54084; Rhea 56384, 56385, 56386, 56387; not balanced as written (CPDFORMERROR)
O2 + Cl- + FADH2 + (5-chloro-1H-pyrrole-2-carbonyl)-[peptidyl-carrier protein] <=> 2 H2O + FAD + (4,5-dichloro-1H-pyrrole-2-carbonyl)-[peptidyl-carrier protein]
  56388, rxn54085; Rhea 56388, 56389, 56390, 56391; not balanced as written (CPDFORMERROR)
H2O + [(3R)-hydroxybutanoate](n) <=> H+ + (R)-3-((R)-3-Hydroxybutanoyloxy)butanoate + [(3R)-hydroxybutanoate](n-2)
  56392, rxn54086; Rhea 56392, 56393, 56394, 56395; not balanced as written (CPDFORMERROR)
H2O + [(3R)-hydroxybutanoate](n) <=> H+ + (3R)-hydroxybutanoate trimer + [(3R)-hydroxybutanoate](n-3)
  56396, rxn54087; Rhea 56396, 56397, 56398, 56399; not balanced as written (CPDFORMERROR)
H2O + [(3R)-hydroxybutanoate](n) <=> H+ + (3R)-hydroxybutanoate tetramer + [(3R)-hydroxybutanoate](n-4)
  56400, rxn54088; Rhea 56400, 56401, 56402, 56403; not balanced as written (CPDFORMERROR)
H2O + [(3R)-hydroxybutanoate](n) <=> H+ + (3R)-hydroxybutanoate pentamer + [(3R)-hydroxybutanoate](n-5)
  56404, rxn54089; Rhea 56404, 56405, 56406, 56407; not balanced as written (CPDFORMERROR)
1-Oleoylglycerophosphocholine + alpha-Linolenoyl-CoA <=> CoA + 1-(9Z-octadecenoyl)-2-(9Z,12Z,15Z-octadecatrienoyl)-sn-glycero-3-phosphocholine
  56408, rxn54090; dG'0 -0.3 +/- 0.6 kcal/mol (eQuilibrator); Rhea 56408, 56409, 56410, 56411
dimyristoylphosphatidylcholine + 1,2-diolein <=> 1,2-Dimyristyl-sn-glycerol + 1,2-(9Z-octadecenoyl)-sn-glycero-3-phosphocholine
  56412, rxn54091; dG'0 -0.0 +/- 0.0 kcal/mol (eQuilibrator); Rhea 56412, 56413, 56414, 56415
CoA + apo-[D-alanyl-carrier protein] <=> Adenosine 3-5-bisphosphate + H+ + holo-[D-alanyl-carrier protein]
  56420, rxn54092; Rhea 56420, 56421, 56422, 56423; not balanced as written (CPDFORMERROR)
H2O + N,1-dihexadecanoyl-2-(9Z,12Z-octadecadienoyl)-sn-glycero-3-phosphoethanolamine => H+ + Linoleate + N,1-dihexadecanoyl-sn-glycero-3-phosphoethanolamine
  56424, rxn54093; dG'0 -5.4 +/- 0.7 kcal/mol (eQuilibrator); Rhea 56424, 56425, 56426, 56427
H2O + 1,2-(9Z,12Z-octadecadienoyl)-sn-glycero-3-phosphocholine => H+ + Linoleate + 1-Linoleoylglycerophosphocholine
  56428, rxn54094; dG'0 -5.4 +/- 0.7 kcal/mol (eQuilibrator); Rhea 56428, 56429, 56430, 56431
H2O + 1-hexadecanoyl-2-octadecanoyl-sn-glycero-3-phosphocholine => H+ + ocdca + 1-Palmitoylglycerophosphocholine
  56432, rxn54095; dG'0 -6.7 +/- 0.6 kcal/mol (eQuilibrator); Rhea 56432, 56433, 56434, 56435
H2O + 1-hexadecanoyl-2-octadecanoyl-sn-glycero-3-phosphocholine => H+ + Palmitate + 2-octadecanoyl-sn-glycero-3-phosphocholine
  56436, rxn54096; Rhea 56436, 56437, 56438, 56439
H2O + 1-octadecanoyl-2-hexadecanoyl-sn-glycero-3-phosphocholine => H+ + Palmitate + 1-18:0-lysoPC
  56440, rxn54097; Rhea 56440, 56441, 56442, 56443
H2O + 1-octadecanoyl-2-hexadecanoyl-sn-glycero-3-phosphocholine => H+ + ocdca + 2-hexadecanoyl-sn-glycero-3-phosphocholine
  56444, rxn54098; dG'0 -5.7 +/- 0.6 kcal/mol (eQuilibrator); Rhea 56444, 56445, 56446, 56447
H2O + 1,2-(9Z-octadecenoyl)-sn-glycero-3-phosphocholine => H+ + Oleate + 2-(9Z-octadecenoyl)-sn-glycero-3-phosphocholine
  56448, rxn54099; dG'0 -5.7 +/- 0.6 kcal/mol (eQuilibrator); Rhea 56448, 56449, 56450, 56451
H2O + N,1-di-(9Z-octadecenoyl)-sn-glycero-3-phosphoethanolamine <=> H+ + 1-Acyl-sn-glycerol 3-phosphate + Oleoylethanolamide
  56460, rxn54100; Rhea 56460, 56461, 56462, 56463
H2O + 1-(1Z-octadecenoyl)-2-(9Z-octadecenoyl)-sn-glycero-3-phospho-N-hexadecanoyl-ethanolamine <=> H+ + Palmidrol + 1-O-(1Z-octadecenoyl)-2-(9Z-octadecenoyl)-sn-glycero-3-phosphate
  56464, rxn54101; Rhea 56464, 56465, 56466, 56467
3 O2 + 3 HBr + 3 FADH2 + (1H-pyrrole-2-carbonyl)-[peptidyl-carrier protein] <=> 6 H2O + 3 FAD + (3,4,5-tribromo-1H-pyrrole-2-carbonyl)-[peptidyl-carrier protein]
  56468, rxn54102; Rhea 56468, 56469, 56470, 56471; not balanced as written (CPDFORMERROR)
O2 + HBr + FADH2 + (1H-pyrrole-2-carbonyl)-[peptidyl-carrier protein] <=> 2 H2O + FAD + (5-bromo-1H-pyrrole-2-carbonyl)-[peptidyl-carrier protein]
  56472, rxn54103; Rhea 56472, 56473, 56474, 56475; not balanced as written (CPDFORMERROR)
O2 + HBr + FADH2 + (5-bromo-1H-pyrrole-2-carbonyl)-[peptidyl-carrier protein] <=> 2 H2O + FAD + (4,5-dibromo-1H-pyrrole-2-carbonyl)-[peptidyl-carrier protein]
  56476, rxn54104; Rhea 56476, 56477, 56478, 56479; not balanced as written (CPDFORMERROR)
O2 + HBr + FADH2 + (4,5-dibromo-1H-pyrrole-2-carbonyl)-[peptidyl-carrier protein] <=> 2 H2O + FAD + (3,4,5-tribromo-1H-pyrrole-2-carbonyl)-[peptidyl-carrier protein]
  56480, rxn54105; Rhea 56480, 56481, 56482, 56483; not balanced as written (CPDFORMERROR)
3 O2 + Caryophyllin + 3 reduced [NADPH--hemoprotein reductase] <=> 4 H2O + 4 H+ + gypsogenate + 3 oxidized [NADPH--hemoprotein reductase]
  56484, rxn54106; Rhea 56484, 56485, 56486, 56487; not balanced as written (CPDFORMERROR)
O2 + Caryophyllin + reduced [NADPH--hemoprotein reductase] <=> H2O + H+ + (3-beta,4-alpha)-3,23-Dihydroxyolean-12-en-28-oic acid + oxidized [NADPH--hemoprotein reductase]
  56488, rxn54107; Rhea 56488, 56489, 56490, 56491; not balanced as written (CPDFORMERROR)
O2 + (3-beta,4-alpha)-3,23-Dihydroxyolean-12-en-28-oic acid + reduced [NADPH--hemoprotein reductase] <=> 2 H2O + H+ + Gypsogenin + oxidized [NADPH--hemoprotein reductase]
  56492, rxn54108; Rhea 56492, 56493, 56494, 56495; not balanced as written (CPDFORMERROR)
O2 + Gypsogenin + reduced [NADPH--hemoprotein reductase] <=> H2O + 2 H+ + gypsogenate + oxidized [NADPH--hemoprotein reductase]
  56496, rxn54109; Rhea 56496, 56497, 56498, 56499; not balanced as written (CPDFORMERROR)
1-Hexadecanoyl-2-(9Z-octadecenoyl)-sn-glycero-3-phosphocholine + 1,2-(9Z-octadecenoyl)-sn-glycero-3-phosphoethanolamine <=> H+ + 1-Palmitoylglycerophosphocholine + N,1,2-tri-(9Z-octadecenoyl)-sn-glycero-3-phosphoethanolamine
  56504, rxn54110; dG'0 -5.5 +/- 0.7 kcal/mol (eQuilibrator); Rhea 56504, 56505, 56506, 56507
UDPglucuronate + 3-O-(beta-D-galactosyl-(1->3)-beta-D-galactosyl-(1->4)-beta-D-2-O-phosphoxylosyl)-L-seryl-[protein] <=> UDP + H+ + 3-O-[beta-D-GlcA-(1->3)-beta-D-Gal-(1->3)-beta-D-Gal-(1->4)-beta-D-2-O-P-Xyl]-L-seryl-[protein]
  56508, rxn54111; Rhea 56508, 56509, 56510, 56511; not balanced as written (CPDFORMERROR)
H2O + 3-O-[beta-D-GlcA-(1->3)-beta-D-Gal-(1->3)-beta-D-Gal-(1->4)-beta-D-2-O-P-Xyl]-L-seryl-[protein] <=> Phosphate + 3-O-(beta-D-GlcA-(1->3)-beta-D-Gal-(1->3)-beta-D-Gal-(1->4)-beta-D-Xyl)-L-seryl-[protein]
  56512, rxn54112; Rhea 56512, 56513, 56514, 56515; not balanced as written (CPDFORMERROR)
Sulfur-Acceptors + dihydro-heme d1 <=> 2 H+ + Donor-H2 + ferroheme d1
  56524, rxn54113; Rhea 56524, 56525, 56526, 56527; not balanced as written (CI:2)
H2O + Phospho-anandamide => Phosphate + Anandamide
  56532, rxn54114; dG'0 -3.9 +/- 0.5 kcal/mol (eQuilibrator); Rhea 56532, 56533, 56534, 56535
12-hydroxy-9-octadecenoyl-CoA + 1,2-di-(12R-hydroxy-9Z-octadecenoyl)-sn-glycerol <=> CoA + 1,2,3-tri-(12R-hydroxy-9Z-octadecenoyl)-glycerol
  56536, rxn54115; dG'0 -1.3 +/- 0.6 kcal/mol (eQuilibrator); Rhea 56536, 56537, 56538, 56539
Oleoyl-CoA + 1,2-dihexanoyl-sn-glycerol <=> CoA + 1,2-dihexanoyl-3-(9Z-octadecenoyl)-sn-glycerol
  56540, rxn54116; dG'0 -1.3 +/- 0.6 kcal/mol (eQuilibrator); Rhea 56540, 56541, 56542, 56543
H2O + N-hexadecanoyl-1,2-diacyl-sn-glycero-3-phosphoethanolamine <=> H+ + Palmidrol + a 1,2-diacyl-sn-glycero-3-phosphate
  56544, rxn54117; Rhea 56544, 56545, 56546, 56547
H2O + N-(5Z,8Z,11Z,14Z-eicosatetraenoyl)-1,2-diacyl-sn-glycero-3-phosphoethanolamine <=> H+ + Anandamide + a 1,2-diacyl-sn-glycero-3-phosphate
  56548, rxn54118; Rhea 56548, 56549, 56550, 56551
ATP + L-threonyl-[rhodopsin] <=> ADP + H+ + O-phospho-L-threonyl-[rhodopsin]
  56552, rxn54119; Rhea 56552, 56553, 56554, 56555; not balanced as written (CPDFORMERROR)
Farnesyldiphosphate => PPi + delta-cadinene
  56556, rxn54120; Rhea 56556, 56557, 56558, 56559
UDP-glucose + [1,4-alpha-D-glucosyl](n)-L-tyrosyl-[glycogenin] <=> UDP + H+ + [1,4-alpha-D-glucosyl](n+1)-L-tyrosyl-[glycogenin]
  56560, rxn54121; Rhea 56560, 56561, 56562, 56563; not balanced as written (CPDFORMERROR)
UDP-GalNAc + globoside Gb4Cer <=> UDP + H+ + globoside IV3GalNAc-Gb4Cer
  56568, rxn54122; Rhea 56568, 56569, 56570, 56571
UDP-D-galactopyranose + beta-D-galactosyl-(1->4)-beta-D-glucosyl-(1<->1)-ceramide <=> UDP + H+ + globoside Gb3Cer
  56572, rxn54123; Rhea 56572, 56573, 56574, 56575
UDP-GalNAc + globoside Gb3Cer <=> UDP + H+ + globoside Gb4Cer
  56576, rxn54124; Rhea 56576, 56577, 56578, 56579
S-Adenosyl-L-methionine + Thioguanine <=> S-Adenosyl-homocysteine + thioguanine S-methylether
  56580, rxn54125; Rhea 56580, 56581, 56582, 56583
H2O + 1,2-Epoxypropane <=> 1,2-Propanediol
  56584, rxn54126; Rhea 56584, 56585, 56586, 56587
Aliphatic-S-hydroxynitriles <=> HCN + an_aldehyde
  56588, rxn54127; Rhea 56588, 56589, 56590, 56591
a disubstituted aliphatic (S)-hydroxynitrile <=> HCN + a ketone
  56592, rxn54128; Rhea 56592, 56593, 56594, 56595
3-phosphoadenylylsulfate + alpha-D-glucosaminyl-[heparan sulfate](n) <=> Adenosine 3-5-bisphosphate + H+ + 6-sulfo-alpha-D-glucosaminyl-[heparan sulfate](n)
  56604, rxn54129; Rhea 56604, 56605, 56606, 56607; not balanced as written (CPDFORMERROR)
H2O + Glycine + 5,10-methylenetetrahydrosulfopterin <=> L-Serine + tetrahydrosulfopterin
  56608, rxn54130; dG'0 2.3 +/- 0.7 kcal/mol (eQuilibrator); Rhea 56608, 56609, 56610, 56611
NAD + L-cysteinyl-[protein] <=> H+ + Nicotinamide + S-(ADP-D-ribosyl)-L-cysteinyl-[protein]
  56612, rxn54131; Rhea 56612, 56613, 56614, 56615; not balanced as written (CPDFORMERROR)
H2O + Neryl diphosphate <=> PPi + 1,8-Cineol
  56632, rxn54132; Rhea 56632, 56633, 56634, 56635
H2O + 1-18:0-2-18:2-phosphatidylcholine => H+ + ocdca + 2-(9Z,12Z-octadecadienoyl)-sn-glycero-3-phosphocholine
  56636, rxn54133; dG'0 -5.7 +/- 0.6 kcal/mol (eQuilibrator); Rhea 56636, 56637, 56638, 56639
H2O + 1,2-(9Z,12Z-octadecadienoyl)-sn-glycero-3-phosphocholine => H+ + Linoleate + 2-(9Z,12Z-octadecadienoyl)-sn-glycero-3-phosphocholine
  56640, rxn54134; dG'0 -4.4 +/- 0.7 kcal/mol (eQuilibrator); Rhea 56640, 56641, 56642, 56643
a uridine in mRNA <=> a pseudouridine in mRNA
  56644, rxn54135; Rhea 56644, 56645, 56646, 56647; not balanced as written (CPDFORMERROR)
NAD + 3-oxochol-4-en-24-oyl-CoA <=> NADH + H+ + 3-oxo-delta4,6-7-deoxy-chenodeoxycholoyl-CoA
  56648, rxn54136; Rhea 56648, 56649, 56650, 56651
NAD + 3-oxo-delta4-deoxycholyl-CoA <=> NADH + H+ + 12alpha-hydroxy-3-oxochola-4,6-dien-24-oyl-CoA
  56656, rxn54137; Rhea 56656, 56657, 56658, 56659
NAD + 3-oxo-choloyl-CoA <=> NADH + H+ + 7alpha,12alpha-dihydroxy-3-oxochol-4-en-24-oyl-CoA
  56664, rxn54138; Rhea 56664, 56665, 56666, 56667
O2 + 2 H+ + MK-9(H2 + 2 reduced [2Fe-2S]-[ferredoxin] <=> H2O + omega-hydroxy-MK-9 DH-2 + 2 oxidized [2Fe-2S]-[ferredoxin]
  56680, rxn54139; Rhea 56680, 56681, 56682, 56683; not balanced as written (CPDFORMERROR)
O2 + 2 H+ + dihydrorhizobitoxine + 2 reduced [2Fe-2S]-[ferredoxin] <=> 2 H2O + rhizobitoxine + 2 oxidized [2Fe-2S]-[ferredoxin]
  56684, rxn54140; Rhea 56684, 56685, 56686, 56687; not balanced as written (CPDFORMERROR)
O2 + beta-amyrin + reduced [NADPH--hemoprotein reductase] <=> H2O + H+ + 16alpha-hydroxy-beta-amyrin + oxidized [NADPH--hemoprotein reductase]
  56708, rxn54141; Rhea 56708, 56709, 56710, 56711; not balanced as written (CPDFORMERROR)
Phosphatidylglycerol + L-cysteinyl-[prolipoprotein] <=> H+ + DL-Glyceryl 1-phosphate + S-1,2-diacyl-sn-glyceryl-L-cysteinyl-[prolipoprotein]
  56712, rxn54142; Rhea 56712, 56713, 56714, 56715; not balanced as written (CPDFORMERROR)
H2O + S-(2-sulfodisulfanyl)-L-cysteinyl-[SoxY protein] <=> Sulfate + H+ + S-disulfanyl-L-cysteinyl-[SoxY protein]
  56716, rxn54143; Rhea 56716, 56717, 56718, 56719; not balanced as written (CPDFORMERROR)
H2S2O3 + 2 Fe(III)-[cytochrome c] + L-cysteinyl-[SoxY protein] <=> 2 H+ + 2 Fe(II)-[cytochrome c] + S-sulfosulfanyl-L-cysteinyl-[SoxY protein]
  56720, rxn54144; Rhea 56720, 56721, 56722, 56723; not balanced as written (CPDFORMERROR)
O2 + 2 H+ + beta-Carotene + Donor-H2 <=> H2O + Sulfur-Acceptors + 4-hydroxy-beta,beta-carotene
  56724, rxn54145; Rhea 56724, 56725, 56726, 56727; not balanced as written (CI:-2)
O2 + 2 H+ + Donor-H2 + 4-hydroxy-beta,beta-carotene <=> H2O + Sulfur-Acceptors + 4,4-dihydroxy-beta,beta-carotene
  56728, rxn54146; Rhea 56728, 56729, 56730, 56731; not balanced as written (CI:-2)
H2O + O2 + retinal => H2O2 + H+ + retinoate
  56736, rxn54147; Rhea 56736, 56737, 56738, 56739
UDP-D-galactopyranose + globoside Gb3Cer <=> UDP + H+ + GalGb3Cer
  56740, rxn54148; Rhea 56740, 56741, 56742, 56743
O2 + 2-Oxoglutarate + L-Arginyl-protein <=> CO2 + Succinate + (3R)-3-hydroxy-L-arginyl-[protein]
  56744, rxn54149; Rhea 56744, 56745, 56746, 56747; not balanced as written (CPDFORMERROR)
O2 + an omega-methyl-long-chain fatty acid + reduced [NADPH--hemoprotein reductase] <=> H2O + H+ + OMEGA-HYDROXY-FATTY-ACID + oxidized [NADPH--hemoprotein reductase]
  56748, rxn54150; Rhea 56748, 56749, 56750, 56751; not balanced as written (CPDFORMERROR)
3 O2 + 5 H+ + 14-alpha-methylsteroids + 6 reduced [2Fe-2S]-[ferredoxin] <=> 4 H2O + Formate + Delta-14-steroids + 6 oxidized [2Fe-2S]-[ferredoxin]
  56752, rxn54151; Rhea 56752, 56753, 56754, 56755; not balanced as written (CPDFORMERROR)
3 O2 + 5 H+ + obtusifoliol + 6 reduced [2Fe-2S]-[ferredoxin] <=> 4 H2O + Formate + delta8,14 -Sterol + 6 oxidized [2Fe-2S]-[ferredoxin]
  56756, rxn54152; Rhea 56756, 56757, 56758, 56759; not balanced as written (CPDFORMERROR)
3 O2 + 5 H+ + 24,25-Dihydrolanosterol + 6 reduced [2Fe-2S]-[ferredoxin] <=> 4 H2O + Formate + 4,4-dimethyl-5-alpha-cholesta-8,14-dien-3-beta-ol + 6 oxidized [2Fe-2S]-[ferredoxin]
  56760, rxn54153; Rhea 56760, 56761, 56762, 56763; not balanced as written (CPDFORMERROR)
2 O2 + 4 H+ + Zeaxanthin + 2 Donor-H2 <=> 3 H2O + Adonixanthin + 2 Sulfur-Acceptors
  56768, rxn54154; Rhea 56768, 56769, 56770, 56771; not balanced as written (CI:-4)
2 O2 + 4 H+ + Adonixanthin + 2 Donor-H2 <=> 3 H2O + Astaxanthin + 2 Sulfur-Acceptors
  56772, rxn54155; Rhea 56772, 56773, 56774, 56775; not balanced as written (CI:-4)
O2 + (+)-Pinoresinol + reduced [NADPH--hemoprotein reductase] <=> 2 H2O + H+ + (+)-piperitol + oxidized [NADPH--hemoprotein reductase]
  56776, rxn54156; Rhea 56776, 56777, 56778, 56779; not balanced as written (CPDFORMERROR)
O2 + (+)-piperitol + reduced [NADPH--hemoprotein reductase] <=> 2 H2O + H+ + Sesamin + oxidized [NADPH--hemoprotein reductase]
  56780, rxn54157; Rhea 56780, 56781, 56782, 56783; not balanced as written (CPDFORMERROR)
(6S)-5,6,7,8-tetrahydrofolyl-(gamma-L-Glu)(n) <=> Tetrahydrofolate
  56784, rxn54158; Rhea 56784, 56785, 56786, 56787; not balanced as written (CPDFORMERROR)
Vitamin B12r + apo-[corrinoid adenosyltransferase] <=> cob(II)alamin-[corrinoid adenosyltransferase]
  56788, rxn54159; Rhea 56788, 56789, 56790, 56791; not balanced as written (CPDFORMERROR)
Reduced electron-transferring flavoprotein + 2 cob(II)alamin-[corrinoid adenosyltransferase] <=> 3 H+ + oxidized [electron-transfer flavoprotein] + 2 cob(I)alamin-[corrinoid adenosyltransferase]
  56792, rxn54160; Rhea 56792, 56793, 56794, 56795; not balanced as written (CPDFORMERROR)
ATP + cob(I)alamin-[corrinoid adenosyltransferase] <=> Triphosphate + adenosylcob(III)alamin + apo-[corrinoid adenosyltransferase]
  56796, rxn54161; Rhea 56796, 56797, 56798, 56799; not balanced as written (CPDFORMERROR)
Cob(II)yrinate diamide + apo-[corrinoid adenosyltransferase] <=> cob(II)yrinate a,c diamide-[corrinoid adenosyltransferase]
  56800, rxn54162; Rhea 56800, 56801, 56802, 56803; not balanced as written (CPDFORMERROR)
Reduced electron-transferring flavoprotein + 2 cob(II)yrinate a,c diamide-[corrinoid adenosyltransferase] <=> 3 H+ + oxidized [electron-transfer flavoprotein] + 2 cob(I)yrinate a,c diamide-[corrinoid adenosyltransferase]
  56804, rxn54163; Rhea 56804, 56805, 56806, 56807; not balanced as written (CPDFORMERROR)
ATP + cob(I)yrinate a,c diamide-[corrinoid adenosyltransferase] <=> Triphosphate + Adenosyl cobyrinate diamide + apo-[corrinoid adenosyltransferase]
  56808, rxn54164; Rhea 56808, 56809, 56810, 56811; not balanced as written (CPDFORMERROR)
O2 + 2-Oxoglutarate + H+ + Cl- + L-threonyl-[peptidyl-carrier protein] <=> H2O + CO2 + Succinate + 4-chloro-L-threonyl-[peptidyl-carrier protein]
  56812, rxn54165; Rhea 56812, 56813, 56814, 56815; not balanced as written (CPDFORMERROR)
H2O + a pyrimidine ribonucleoside <=> D-Ribose + a pyrimidine nucleobase
  56816, rxn54166; Rhea 56816, 56817, 56818, 56819
O2 + 2 H+ + Donor-H2 + cyclooctat-9-en-7-ol <=> H2O + Sulfur-Acceptors + cyclooctat-9-en-5,7-diol
  56820, rxn54167; Rhea 56820, 56821, 56822, 56823; not balanced as written (CI:-2)
O2 + 2 H+ + Donor-H2 + cyclooctat-9-en-5,7-diol <=> H2O + Sulfur-Acceptors + cyclooctatin
  56824, rxn54168; Rhea 56824, 56825, 56826, 56827; not balanced as written (CI:-2)
S-Adenosyl-L-methionine + [PQQ precursor protein] <=> L-Methionine + H+ + 5'-Deoxyadenosine + E-Y cross-linked-[PQQ precursor protein]
  56836, rxn54169; Rhea 56836, 56837, 56838, 56839; not balanced as written (CPDFORMERROR)
S-Adenosyl-L-methionine + nocamycin E <=> S-Adenosyl-homocysteine + nocamycin I
  56844, rxn54170; Rhea 56844, 56845, 56846, 56847
H2O + Sulfur-Acceptors + an_aldehyde <=> 2 H+ + Donor-H2 + a carboxylate
  56856, rxn54171; Rhea 56856, 56857, 56858, 56859; not balanced as written (CI:2)
Glycerone-phosphate + 3-Oxoacyl-[acyl-carrier protein] <=> ACP + a 2-oxo-3-(phosphooxy)propyl medium-chain 3-oxoalkanoate
  56860, rxn54172; Rhea 56860, 56861, 56862, 56863; not balanced as written (MI:C:11/H:21/N:2/O:7/P:1|CI:-2)
Octanoyl-CoA + (2R)-2-O-[alpha-D-glucopyranosyl-(1->6)-alpha-D-glucopyranosyl]-glycerate <=> CoA + (2R)-2-O-[6-O-octanoyl-alpha-D-glucopyranosyl-(1->6)-alpha-D-glucopyranosyl]-glycerate
  56868, rxn54173; dG'0 -1.3 +/- 0.6 kcal/mol (eQuilibrator); Rhea 56868, 56869, 56870, 56871
H2O + (S)-N-acetyl-1-phenylethylamine <=> Acetate + (1S)-1-phenylethanamine
  56872, rxn54174; dG'0 -1.9 +/- 0.5 kcal/mol (eQuilibrator); Rhea 56872, 56873, 56874, 56875
H2O + (R)-N-acetyl-1-phenylethylamine <=> Acetate + (R)-1-phenylethylamine
  56876, rxn54175; dG'0 -1.9 +/- 0.5 kcal/mol (eQuilibrator); Rhea 56876, 56877, 56878, 56879
NADP + 3b-hydroxy-D5-steroids <=> NADPH + H+ + 3-oxo-D5-steroids
  56880, rxn54176; Rhea 56880, 56881, 56882, 56883
S-Adenosyl-L-methionine + adenosine(32) in tRNA <=> S-Adenosyl-homocysteine + H+ + 2'-O-methyladenosine(32) in tRNA
  56884, rxn54177; Rhea 56884, 56885, 56886, 56887; not balanced as written (CPDFORMERROR)
ATP + a carboxylate <=> PPi + 5'-Acylphosphoadenosine
  56896, rxn54178; Rhea 56896, 56897, 56898, 56899
UDP-N-acetylglucosamine + Galactosylgloboside <=> UDP + H+ + globoside GlcNAc-(beta1->6)-GalGb4Cer
  56900, rxn54179; Rhea 56900, 56901, 56902, 56903; not balanced as written (CPDFORMERROR)
CoA + 5'-Acylphosphoadenosine <=> AMP + H+ + an acyl-CoA
  56904, rxn54180; Rhea 56904, 56905, 56906, 56907
H2O + NAD + (Z)-2-((N-methylformamido)methylene)-5-hydroxybutanolactone => NADH + 3 H+ + (E)-2-((N-methylformamido) methylene)succinate
  56912, rxn54181; Rhea 56912, 56913, 56914, 56915
NADP + Epiandrosterone <=> NADPH + H+ + Androstanedione
  56916, rxn54182; dG'0 2.2 +/- 0.4 kcal/mol (eQuilibrator); Rhea 56916, 56917, 56918, 56919
ATP + L-threonyl-[Goodpasture antigen-binding protein] <=> ADP + H+ + O-phospho-L-threonyl-[Goodpasture antigen-binding protein]
  56924, rxn54183; Rhea 56924, 56925, 56926, 56927; not balanced as written (CPDFORMERROR)
O2 + Abietal + reduced [NADPH--hemoprotein reductase] <=> H2O + 2 H+ + Abietate + oxidized [NADPH--hemoprotein reductase]
  56928, rxn54184; Rhea 56928, 56929, 56930, 56931; not balanced as written (CPDFORMERROR)
NAD + Androstenediol <=> NADH + H+ + 17beta-hydroxy-androst-5-en-3-one
  56932, rxn54185; dG'0 2.4 +/- 0.6 kcal/mol (eQuilibrator); MetaCyc RXN-21988; Rhea 56932, 56933, 56934, 56935
17beta-hydroxy-androst-5-en-3-one <=> Testosterone
  56936, rxn54186; dG'0 0.0 +/- 0.0 kcal/mol (eQuilibrator); MetaCyc RXN-21989; Rhea 56936, 56937, 56938, 56939
methylthioribulose-1-phosphate <=> Glycerone-phosphate + 2-(methylsulfanyl)acetaldehyde
  56940, rxn54187; dG'0 2.0 +/- 0.4 kcal/mol (eQuilibrator); MetaCyc RXN-21318; Rhea 56940, 56941, 56942, 56943
2 H+ + D-Ribulose5-phosphate + Donor-H2 <=> H2O + 1-deoxy-D-xylulose5-phosphate + Sulfur-Acceptors
  56944, rxn54188; Rhea 56944, 56945, 56946, 56947; not balanced as written (CI:-2)
Pyruvate + Deoxynucleoside triphosphate <=> Phosphoenolpyruvate + H+ + 2'-Deoxyribonucleoside diphosphate
  56964, rxn54189; Rhea 56964, 56965, 56966, 56967
Pyruvate + dCTP <=> Phosphoenolpyruvate + H+ + dCDP
  56968, rxn54190; dG'0 6.0 +/- 1.5 kcal/mol (dGPredictor); Rhea 56968, 56969, 56970, 56971
NAD + (S)-3-Hydroxyisobutyrate <=> NADH + H+ + M_R_Methylmalonate_semialdehyde
  56972, rxn54191; dG'0 2.0 +/- 1.1 kcal/mol (openTECR); Rhea 56972, 56973, 56974, 56975
H2O + p-Cresol + 2 Oxidized azurin <=> 2 H+ + 2 Reduced azurin + 4-Hydroxy-benzylalcohol
  56976, rxn54192; Rhea 56976, 56977, 56978, 56979
2 Oxidized azurin <=> 2 H+ + p-Hydroxybenzaldehyde + 2 Reduced azurin
  56980, rxn54193; Rhea 56980, 56981, 56982, 56983; not balanced as written (MI:C:7/H:8/O:2)
H2O + Farnesyldiphosphate => PPi + (6E)-nerolidol
  56984, rxn54194; Rhea 56984, 56985, 56986, 56987
O2 + Germacrene A acid + reduced [NADPH--hemoprotein reductase] <=> H2O + H+ + 6alpha-germacrene A acid + oxidized [NADPH--hemoprotein reductase]
  56988, rxn54195; Rhea 56988, 56989, 56990, 56991; not balanced as written (CPDFORMERROR)
D-Apiose <=> apulose
  56996, rxn54196; dG'0 -0.5 +/- 0.1 kcal/mol (eQuilibrator); MetaCyc RXN-20929; Rhea 56996, 56997, 56998, 56999
Acetyl-CoA + Streptothricin F <=> CoA + H+ + N(beta)-acetylstreptothricin F
  57000, rxn54197; dG'0 -3.2 +/- 0.6 kcal/mol (eQuilibrator); Rhea 57000, 57001, 57002, 57003
Acetyl-CoA + streptothricin D <=> CoA + H+ + N(beta)-acetylstreptothricin D
  57004, rxn54198; dG'0 -2.4 +/- 0.6 kcal/mol (eQuilibrator); Rhea 57004, 57005, 57006, 57007
H2O + Sulfite + a menaquinone <=> Sulfate + a menaquinol
  57012, rxn54199; Rhea 57012, 57013, 57014, 57015; not balanced as written (CPDFORMERROR)
O2 + 2 H+ + Dicamba + 2 reduced [2Fe-2S]-[ferredoxin] <=> H2O + Formaldehyde + 3,6-dichlorosalicylate + 2 oxidized [2Fe-2S]-[ferredoxin]
  57016, rxn54200; Rhea 57016, 57017, 57018, 57019; not balanced as written (CPDFORMERROR)
ATP + apulose <=> ADP + H+ + apulose 4-phosphate
  57020, rxn54201; dG'0 -2.6 +/- 0.4 kcal/mol (eQuilibrator); MetaCyc RXN-20928; Rhea 57020, 57021, 57022, 57023
Glyceraldehyde3-phosphate + apulose 4-phosphate <=> Glycerone-phosphate + D-Xylulose5-phosphate
  57024, rxn54202; dG'0 -0.9 +/- 0.5 kcal/mol (eQuilibrator); MetaCyc RXN-20930; Rhea 57024, 57025, 57026, 57027
O2 + Gynesine + FADH2 => FAD + (Z)-2-((N-methylformamido)methylene)-5-hydroxybutanolactone
  57028, rxn54203; Rhea 57028, 57029, 57030, 57031
2 H2O + H+ + (E)-2-((N-methylformamido) methylene)succinate => CO2 + Formate + Methanamine + 4-Oxobutanoate
  57032, rxn54204; Rhea 57032, 57033, 57034, 57035
Sucrose + Dextran <=> D-Fructose + (1->3)-alpha-D-glucosyl-[(1->6)-alpha-D-glucosyl](n)
  57036, rxn54205; Rhea 57036, 57037, 57038, 57039; not balanced as written (CPDFORMERROR)
D-Apiose <=> D-apiofuranose
  57040, rxn54206; dG'0 -0.7 +/- 0.3 kcal/mol (eQuilibrator); MetaCyc RXN-21521; Rhea 57040, 57041, 57042, 57043
NAD + D-apionate <=> NADH + H+ + 3-oxoisoapionate
  57044, rxn54207; dG'0 6.4 +/- 0.3 kcal/mol (eQuilibrator); Rhea 57044, 57045, 57046, 57047
ATP + Donor-H2 + cytidine(32) in tRNA + S-sulfanyl-L-cysteinyl-[cysteine desulfurase] <=> PPi + AMP + H+ + Sulfur-Acceptors + L-cysteinyl-[cysteine desulfurase] + 2-thiocytidine(32) in tRNA
  57048, rxn54208; Rhea 57048, 57049, 57050, 57051; not balanced as written (CPDFORMERROR)
H+ + 3-oxoisoapionate => CO2 + L-Erythrulose
  57052, rxn54209; MetaCyc RXN-20937; Rhea 57052, 57053, 57054, 57055
NAD + D-apiofuranose <=> NADH + H+ + D-apionolactone
  57056, rxn54210; dG'0 -2.2 +/- 0.5 kcal/mol (eQuilibrator); MetaCyc RXN-20931; Rhea 57056, 57057, 57058, 57059
H2O + D-apionolactone => H+ + D-apionate
  57064, rxn54211; dG'0 -5.7 +/- 0.6 kcal/mol (eQuilibrator); Rhea 57064, 57065, 57066, 57067
ATP + 3-oxoisoapionate <=> ADP + H+ + 3-oxoisoapionate 4-phosphate
  57068, rxn54212; dG'0 -3.1 +/- 1.5 kcal/mol (dGPredictor); MetaCyc RXN-20934; Rhea 57068, 57069, 57070, 57071
H+ + 3-oxoisoapionate 4-phosphate <=> CO2 + Erythrulose 1-phosphate
  57072, rxn54213; dG'0 -1.7 +/- 1.3 kcal/mol (Group contribution); MetaCyc RXN-20935; Rhea 57072, 57073, 57074, 57075
H2O + 3-oxoisoapionate 4-phosphate => H+ + Glycolate + 3-Phosphoglycerate
  57076, rxn54214; dG'0 -14.6 +/- 0.6 kcal/mol (eQuilibrator); MetaCyc RXN-20936; Rhea 57076, 57077, 57078, 57079
GSH + 1-(methylsulfanyl)xylulose 5-phosphate <=> 1-deoxy-D-xylulose5-phosphate + S-(methylsulfanyl)glutathione
  57080, rxn54215; dG'0 -3.3 +/- 0.6 kcal/mol (eQuilibrator); MetaCyc RXN-21333; Rhea 57080, 57081, 57082, 57083
H2O + a 1,2-diacyl-3-O-(beta-D-galactosyl)-sn-glycerol <=> Carboxylic acid + H+ + an acyl-3-O-(beta-D-galactosyl)-sn-glycerol
  57084, rxn54216; Rhea 57084, 57085, 57086, 57087; not balanced as written (MI:C:-1/O:-1/R:1|CI:1)
H2O + an acyl-3-O-(beta-D-galactosyl)-sn-glycerol <=> Carboxylic acid + H+ + Galactosylglycerol
  57088, rxn54217; Rhea 57088, 57089, 57090, 57091; not balanced as written (MI:C:1/H:2/O:1/R:-1|CI:1)
2 H+ + Donor-H2 + S-(methylsulfanyl)glutathione <=> GSH + MTTL + Sulfur-Acceptors
  57092, rxn54218; Rhea 57092, 57093, 57094, 57095; not balanced as written (CI:-2)
2 H+ + Donor-H2 + 1-(methylsulfanyl)xylulose 5-phosphate <=> MTTL + 1-deoxy-D-xylulose5-phosphate + Sulfur-Acceptors
  57096, rxn54219; Rhea 57096, 57097, 57098, 57099; not balanced as written (CI:-2)
Pectate <=> 4-(4-Deoxy-alpha-D-gluc-4-enuronosyl)-D-galacturonate + [(1->4)-alpha-D-galacturonosyl](n-2)
  57104, rxn54220; Rhea 57104, 57105, 57106, 57107; not balanced as written (CPDFORMERROR)
1-18:0-2-18:2-phosphatidylcholine + N-(acetyl)-sphing-4-enine <=> 1-18:0-lysoPC + 1-(9Z,12Z-octadecadienoyl)-N-acetylsphing-4-enine
  57108, rxn54221; dG'0 0.3 +/- 0.2 kcal/mol (eQuilibrator); Rhea 57108, 57109, 57110, 57111
1-18:0-2-18:2-phosphatidylcholine + N-(acetyl)-sphing-4-enine <=> 1-octadecanoyl-N-(acetyl)-sphing-4-enine + 2-(9Z,12Z-octadecadienoyl)-sn-glycero-3-phosphocholine
  57112, rxn54222; dG'0 1.3 +/- 0.2 kcal/mol (eQuilibrator); Rhea 57112, 57113, 57114, 57115
N-(acetyl)-sphing-4-enine + 1-octadecanoyl-2-(5Z,8Z,11Z,14Z-eicosatetraenoyl)-sn-glycero-3-phosphocholine <=> 1-18:0-lysoPC + 1-(5Z,8Z,11Z,14Z)-eicosatetraenoyl-N-(acetyl)-sphing-4-enine
  57116, rxn54223; dG'0 0.3 +/- 0.2 kcal/mol (eQuilibrator); Rhea 57116, 57117, 57118, 57119
N-(acetyl)-sphing-4-enine + 1-octadecanoyl-2-(5Z,8Z,11Z,14Z-eicosatetraenoyl)-sn-glycero-3-phosphocholine <=> 1-octadecanoyl-N-(acetyl)-sphing-4-enine + 2-(5Z,8Z,11Z,14Z)-eicosatetraenoyl-sn-glycero-3-phosphocholine
  57120, rxn54224; dG'0 1.3 +/- 0.2 kcal/mol (eQuilibrator); Rhea 57120, 57121, 57122, 57123
2-Oxoglutaramate <=> 2-hydroxy-5-oxoproline
  57124, rxn54225; Rhea 57124, 57125, 57126, 57127
H2O + Tyramine + 2 Oxidized azurin <=> NH3 + 2 H+ + 4-Hydroxyphenylacetaldehyde + 2 Reduced azurin
  57128, rxn54226; Rhea 57128, 57129, 57130, 57131
O2 + L-Ascorbate + H+ + Tyramine => H2O + Octopamine + L-dehydroascorbate
  57132, rxn54227; Rhea 57132, 57133, 57134, 57135
1-18:0-2-18:1-phosphatidylserine + N-(acetyl)-sphing-4-enine <=> 1-(9Z-octadecenoyl)-N-(acetyl)-sphing-4-enine + 1-octadecanoyl-sn-glycero-3-phosphoserine
  57136, rxn54228; dG'0 0.3 +/- 0.2 kcal/mol (eQuilibrator); Rhea 57136, 57137, 57138, 57139
1-18:0-2-18:1-phosphatidylserine + N-(acetyl)-sphing-4-enine <=> 1-octadecanoyl-N-(acetyl)-sphing-4-enine + 2-(9Z-octadecenoyl)-sn-glycero-3-phospho-L-serine
  57140, rxn54229; dG'0 1.3 +/- 0.2 kcal/mol (eQuilibrator); Rhea 57140, 57141, 57142, 57143
1-octadecanoyl-2-(9Z-octadecenoyl)-sn-glycero-3-phospho-(1'-sn-glycerol) + N-(acetyl)-sphing-4-enine <=> 2-(9Z-octadecenoyl)-sn-glycero-3-phospho-(1'-sn-glycerol) + 1-octadecanoyl-N-(acetyl)-sphing-4-enine
  57144, rxn54230; dG'0 1.3 +/- 0.2 kcal/mol (eQuilibrator); Rhea 57144, 57145, 57146, 57147
1-octadecanoyl-2-(9Z-octadecenoyl)-sn-glycero-3-phospho-(1'-sn-glycerol) + N-(acetyl)-sphing-4-enine <=> 1-acyl-sn-glycero-3-phosphoglycerol (n-C18:0) + 1-(9Z-octadecenoyl)-N-(acetyl)-sphing-4-enine
  57148, rxn54231; dG'0 0.3 +/- 0.2 kcal/mol (eQuilibrator); Rhea 57148, 57149, 57150, 57151
O2 + 2-Oxoglutarate + L-lysyl-[protein] <=> CO2 + Succinate + (3S)-3-hydroxy-L-lysyl-[protein]
  57152, rxn54232; Rhea 57152, 57153, 57154, 57155; not balanced as written (CPDFORMERROR)
O2 + 2-Oxoglutarate + L-lysyl-[protein] <=> CO2 + Succinate + 4-hydroxy-L-lysyl-[protein]
  57156, rxn54233; Rhea 57156, 57157, 57158, 57159; not balanced as written (CPDFORMERROR)
O2 + 2-Oxoglutarate + L-arginyl-[ribosomal protein eS6] <=> CO2 + Succinate + (3R)-3-hydroxy-L-arginyl-[ribosomal protein eS6]
  57160, rxn54234; Rhea 57160, 57161, 57162, 57163; not balanced as written (CPDFORMERROR)
O2 + 2-Oxoglutarate + L-arginyl-[RCC1 domain-containing protein] <=> CO2 + Succinate + (3R)-3-hydroxy-L-arginyl-[RCC1 domain-containing protein]
  57164, rxn54235; Rhea 57164, 57165, 57166, 57167; not balanced as written (CPDFORMERROR)
2-Oxopropanal + L-Arginyl-protein <=> N(omega)-(1-hydroxy-2-oxopropyl)-L-arginyl-[protein]
  57176, rxn54236; Rhea 57176, 57177, 57178, 57179; not balanced as written (CPDFORMERROR)
2-Oxopropanal + L-lysyl-[protein] <=> N(6)-(1-hydroxy-2-oxopropyl)-L-lysyl-[protein]
  57180, rxn54237; Rhea 57180, 57181, 57182, 57183; not balanced as written (CPDFORMERROR)
2-Oxopropanal + L-cysteinyl-[protein] <=> S-(1-hydroxy-2-oxopropyl)-L-cysteinyl-[protein]
  57184, rxn54238; Rhea 57184, 57185, 57186, 57187; not balanced as written (CPDFORMERROR)
H2O + N(omega)-(1-hydroxy-2-oxoethyl)-L-arginyl-[protein] <=> H+ + Glycolate + L-Arginyl-protein
  57188, rxn54239; Rhea 57188, 57189, 57190, 57191; not balanced as written (CPDFORMERROR)
H2O + N(6)-(1-hydroxy-2-oxoethyl)-L-lysyl-[protein] <=> H+ + Glycolate + L-lysyl-[protein]
  57192, rxn54240; Rhea 57192, 57193, 57194, 57195; not balanced as written (CPDFORMERROR)
H2O + S-(1-hydroxy-2-oxoethyl)-L-cysteinyl-[protein] <=> H+ + Glycolate + L-cysteinyl-[protein]
  57196, rxn54241; Rhea 57196, 57197, 57198, 57199; not balanced as written (CPDFORMERROR)
Glyoxal + L-Arginyl-protein <=> N(omega)-(1-hydroxy-2-oxoethyl)-L-arginyl-[protein]
  57200, rxn54242; Rhea 57200, 57201, 57202, 57203; not balanced as written (CPDFORMERROR)
Glyoxal + L-lysyl-[protein] <=> N(6)-(1-hydroxy-2-oxoethyl)-L-lysyl-[protein]
  57204, rxn54243; Rhea 57204, 57205, 57206, 57207; not balanced as written (CPDFORMERROR)
Glyoxal + L-cysteinyl-[protein] <=> S-(1-hydroxy-2-oxoethyl)-L-cysteinyl-[protein]
  57208, rxn54244; Rhea 57208, 57209, 57210, 57211; not balanced as written (CPDFORMERROR)
N(2)-(1-hydroxy-2-oxopropyl)-dGTP => dGTP + 2-Oxopropanal
  57212, rxn54245; Rhea 57212, 57213, 57214, 57215
N(2)-(1-hydroxy-2-oxoethyl)-dGTP => dGTP + Glyoxal
  57216, rxn54246; Rhea 57216, 57217, 57218, 57219
N(2)-(1-hydroxy-2-oxopropyl)-GTP => GTP + 2-Oxopropanal
  57220, rxn54247; Rhea 57220, 57221, 57222, 57223
N(2)-(1-hydroxy-2-oxoethyl)-GTP => GTP + Glyoxal
  57224, rxn54248; Rhea 57224, 57225, 57226, 57227
N(2)-(1-hydroxy-2-oxoethyl)-GDP => GDP + Glyoxal
  57228, rxn54249; Rhea 57228, 57229, 57230, 57231
N(2)-(1-hydroxy-2-oxopropyl)-GDP => GDP + 2-Oxopropanal
  57232, rxn54250; Rhea 57232, 57233, 57234, 57235
N(2)-(1-hydroxy-2-oxopropyl)-GMP => GMP + 2-Oxopropanal
  57236, rxn54251; Rhea 57236, 57237, 57238, 57239
N(2)-(1-hydroxy-2-oxoethyl)-GMP => GMP + Glyoxal
  57240, rxn54252; Rhea 57240, 57241, 57242, 57243
H2O + N(2)-(1-hydroxy-2-oxopropyl)-dGTP => H+ + dGTP + Lactate
  57244, rxn54253; Rhea 57244, 57245, 57246, 57247
H2O + N(2)-(1-hydroxy-2-oxoethyl)-dGTP => H+ + Glycolate + dGTP
  57248, rxn54254; Rhea 57248, 57249, 57250, 57251
H2O + N(2)-(1-hydroxy-2-oxoethyl)-GTP => GTP + H+ + Glycolate
  57252, rxn54255; Rhea 57252, 57253, 57254, 57255
H2O + N(2)-(1-hydroxy-2-oxopropyl)-GTP => GTP + H+ + Lactate
  57256, rxn54256; Rhea 57256, 57257, 57258, 57259
H2O + N(2)-(1-hydroxy-2-oxopropyl)-GDP => GDP + H+ + Lactate
  57260, rxn54257; Rhea 57260, 57261, 57262, 57263
H2O + N(2)-(1-hydroxy-2-oxoethyl)-GDP => GDP + H+ + Glycolate
  57264, rxn54258; Rhea 57264, 57265, 57266, 57267
H2O + N(2)-(1-hydroxy-2-oxopropyl)-GMP => H+ + GMP + Lactate
  57268, rxn54259; Rhea 57268, 57269, 57270, 57271
2-Oxopropanal + a 2'-deoxyguanosine in DNA <=> an N(2)-(1-hydroxy-2-oxopropyl)-2'-deoxyguanosine in DNA
  57272, rxn54260; Rhea 57272, 57273, 57274, 57275; not balanced as written (CPDFORMERROR)
Glyoxal + a 2'-deoxyguanosine in DNA <=> an N(2)-(1-hydroxy-2-oxoethyl)-2'-deoxyguanosine in DNA
  57276, rxn54261; Rhea 57276, 57277, 57278, 57279; not balanced as written (CPDFORMERROR)
Glyoxal + a guanosine in RNA <=> an N(2)-(1-hydroxy-2-oxoethyl)-guanosine in RNA
  57280, rxn54262; Rhea 57280, 57281, 57282, 57283; not balanced as written (CPDFORMERROR)
2-Oxopropanal + a guanosine in RNA <=> an N(2)-(1-hydroxy-2-oxopropyl)-guanosine in RNA
  57284, rxn54263; Rhea 57284, 57285, 57286, 57287; not balanced as written (CPDFORMERROR)
H2O + an N(2)-(1-hydroxy-2-oxopropyl)-guanosine in RNA <=> H+ + Lactate + a guanosine in RNA
  57288, rxn54264; Rhea 57288, 57289, 57290, 57291; not balanced as written (CPDFORMERROR)
H2O + an N(2)-(1-hydroxy-2-oxoethyl)-guanosine in RNA <=> H+ + Glycolate + a guanosine in RNA
  57292, rxn54265; Rhea 57292, 57293, 57294, 57295; not balanced as written (CPDFORMERROR)